# photosystem II PsbM protein
KEGG ortholog K02714
Symbol: psbM

Pathways:
* Photosynthesis (map00195)
* Metabolic pathways (map01100)

Functional classification:
* KEGG Orthology (KO) > Brite Hierarchies > Protein families: metabolism > Photosynthesis proteins
* Photosynthesis proteins > Photosystem and electron transport system > Photosystem II (P680 chlorophyll a) [OT] > Other common subunits

Genes in model organisms:
* Arabidopsis thaliana (thale cress): psbM
* Oryza sativa japonica (Japanese rice): psbM
* Synechocystis sp. PCC 6803: psbM
